CDK3 (cyclin dependent kinase 3)
Homo sapiens, Phospho.ELM

Substrates and sites (1):
- ATF1 (activating transcription factor 1): S63 KAHGILARRPSYRKILKDLSS; PMID 18794154
